Pathway: isopentenyl diphosphate biosynthesis via DXP pathway
Organism: Salmonella paratyphi A (strain AKU_12601)

Class: Isoprenoid biosynthesis

Sub-pathway: isopentenyl diphosphate from 1-deoxy-D-xylulose 5-phosphate
Step 2 of 6: 2-C-methyl-D-erythritol 4-phosphate cytidylyltransferase, gene ispD (SSPA2598), UniProt B5BEY4, EC 2.7.7.60
  2-C-methyl-D-erythritol 4-phosphate + CTP + H(+) = 4-CDP-2-C-methyl-D-erythritol + diphosphate [RHEA:13429]
  Function: Catalyzes the formation of 4-diphosphocytidyl-2-C-methyl-D-erythritol from CTP and 2-C-methyl-D-erythritol 4-phosphate (MEP).
  Evidence for the pathway: by sequence model
Step 3 of 6: 4-diphosphocytidyl-2-C-methyl-D-erythritol kinase, gene ispE (SSPA1021), UniProt B5BI72, EC 2.7.1.148
  4-CDP-2-C-methyl-D-erythritol + ATP = 4-CDP-2-C-methyl-D-erythritol 2-phosphate + ADP + H(+) [RHEA:18437]
  Function: Catalyzes the phosphorylation of the position 2 hydroxy group of 4-diphosphocytidyl-2C-methyl-D-erythritol.
  Evidence for the pathway: by sequence model
Step 4 of 6: 2-C-methyl-D-erythritol 2,4-cyclodiphosphate synthase, gene ispF (SSPA2597), UniProt B5BEY3, EC 4.6.1.12
  4-CDP-2-C-methyl-D-erythritol 2-phosphate = 2-C-methyl-D-erythritol 2,4-cyclic diphosphate + CMP [RHEA:23864]
  Cofactors: a divalent metal cation
  Function: Involved in the biosynthesis of isopentenyl diphosphate (IPP) and dimethylallyl diphosphate (DMAPP), two major building blocks of isoprenoid compounds. Catalyzes the conversion of 4-diphosphocytidyl-2-C-methyl-D-erythritol 2-phosphate (CDP-ME2P) to 2-C-methyl-D-erythritol 2,4-cyclodiphosphate (ME-CPP) with a corresponding release of cytidine 5-monophosphate (CMP).
  Evidence for the pathway: by sequence model
Step 5 of 6: 4-hydroxy-3-methylbut-2-en-1-yl diphosphate synthase (flavodoxin), gene ispG (SSPA0324), UniProt B5BAY5, EC 1.17.7.3
  (2E)-4-hydroxy-3-methylbut-2-enyl diphosphate + oxidized [flavodoxin] + H2O + 2 H(+) = 2-C-methyl-D-erythritol 2,4-cyclic diphosphate + reduced [flavodoxin] [RHEA:43604]
  Cofactors: [4Fe-4S] cluster
  Evidence for the pathway: by sequence model
Step 6 of 6: 4-hydroxy-3-methylbut-2-enyl diphosphate reductase, gene ispH (SSPA0046), UniProt B5BLL3, EC 1.17.7.4
  isopentenyl diphosphate + 2 oxidized [2Fe-2S]-[ferredoxin] + H2O = (2E)-4-hydroxy-3-methylbut-2-enyl diphosphate + 2 reduced [2Fe-2S]-[ferredoxin] + 2 H(+) [RHEA:24488]
  dimethylallyl diphosphate + 2 oxidized [2Fe-2S]-[ferredoxin] + H2O = (2E)-4-hydroxy-3-methylbut-2-enyl diphosphate + 2 reduced [2Fe-2S]-[ferredoxin] + 2 H(+) [RHEA:24825]
  Cofactors: [4Fe-4S] cluster
  Function: Catalyzes the conversion of 1-hydroxy-2-methyl-2-(E)-butenyl 4-diphosphate (HMBPP) into a mixture of isopentenyl diphosphate (IPP) and dimethylallyl diphosphate (DMAPP). Acts in the terminal step of the DOXP/MEP pathway for isoprenoid precursor biosynthesis.
  Evidence for the pathway: by sequence model
